Pathway figure: Hexosamine Biosynthetic Pathway Links Innate Inflammation With Epithelial-Mesenchymal Plasticity in Airway Remodeling
Paper: The Hexosamine Biosynthetic Pathway Links Innate Inflammation With Epithelial-Mesenchymal Plasticity in Airway Remodeling. Allan R. Brasier, et al. Front Pharmacol. 2021;12:808735. PMC8727908, F2
Possible Homo sapiens genes, matched automatically to the figure's text: RELA, BRD4, SNAI1, ZEB1, SMAD7, MMP9, IL6

Caption: Mechanisms how NFκB/RELA activates the SNAI/ZEB transcription factor module, triggering EMP. In differentiated airway epithelial cells, the core mesenchymal regulators SNAI1 and ZEB1 are suppressed by a double-negative feedback loop. SNAIL1 inhibits the expression of miR-34, which represses the translation of SNAI1, whereas ZEB represses the induction of miR-200, which inhibits the translation of ZEB1. The mutual trans-repression is disrupted by the effects of NFκB/RELA to trigger synthesis of SNAI1 and ZEB1. RELA recruits the BRD4 coactivator to directly activate SNAI and ZEB1 genes to trigger the transition into EMP. EMP is a bistable state characterized by expression of genes controlling MET (OVOL, SMAD7, ESRP) as well as those controlling EMT (MMP9, TGFβ, IL6).
